Cyanides
organism not stated, Comparative Toxicogenomics Database, MeSH D003486

Interactions in context:
- MPST protein results in increased metabolism of Cyanides (PMID 23929717)
- MPST protein results in increased metabolism of [Cyanides co-treated with 3-mercaptopyruvic acid] (PMID 20705081)
- [MPST protein results in increased metabolism of [Cyanides co-treated with 3-mercaptopyruvic acid]] which results in increased chemical synthesis of and results in increased abundance of Pyruvic Acid (PMID 20705081)
- [MPST protein results in increased metabolism of [Cyanides co-treated with 3-mercaptopyruvic acid]] which results in increased chemical synthesis of and results in increased abundance of thiocyanate (PMID 20705081)
- [MPST protein results in increased metabolism of Cyanides] which results in increased abundance of thiocyanate (PMID 23929717)
- [Sulfur results in increased activity of TST protein] promotes the reaction [TST protein binds to and results in increased metabolism of Cyanides] (PMID 19891443)
- [[Sulfur results in increased activity of TST protein] promotes the reaction [TST protein binds to and results in increased metabolism of Cyanides]] which results in increased chemical synthesis of thiocyanate (PMID 19891443)
- TST protein binds to and results in increased metabolism of Cyanides (PMID 19891443)
- TST protein results in increased metabolism of Cyanides (PMID 23929717)
- [TST protein results in increased metabolism of Cyanides] which results in increased abundance of thiocyanate (PMID 23929717)

Effects on cell and tissue processes:
- [TST protein results in increased positive regulation of sulfur metabolic process] inhibits the reaction [Cyanides results in increased negative regulation of cytochrome-c oxidase activity] (PMID 21751223)
- Cyanides results in decreased negative regulation of oxidative phosphorylation (PMID 22080590)
- [TST protein results in increased positive regulation of sulfur metabolic process] which results in increased metabolism of Cyanides (PMID 21751223)
